# GMFG (glia maturation factor gamma)

Organism: Homo sapiens
Source: PhosphoSitePlus regulatory sites

Modified sites with a known effect (2):
- S2 phosphorylation: ______MsDSLVVCE | function: molecular association, regulation | process: cytoskeletal reorganization | protein binding: ARPC3 (induced); ACTA1 (induced) | note: phosphorylation of this site enhances binding of GMFG to F-actin and reduces the interaction between F-actin and cofilin | PMID 16873721
- Y104 phosphorylation: KPEQQMMyAGSKNRL | domain Cofilin_ADF | function: molecular association, regulation; intracellular localization | process: cell motility, induced; cytoskeletal reorganization | protein binding: ARPC3 (disrupted); ARP2 (disrupted) | note: smooth muscle cell migration, regulates lamellipodial and focal adhesions; Actin polymerization and smooth muscle contraction regulation | PMID 24818551; 30811945

Protein type: Actin-binding
UniProt: O60234
